UDP-D-galactose + di-trans,poly-cis-Undecaprenyl phosphate <=> UDP + Und-P-Gal
KEGG reaction R12814

[Equation]
UDP-D-galactose + di-trans,poly-cis-Undecaprenyl phosphate <=> UDP + Und-P-Gal

[Compounds]
di-trans,poly-cis-Undecaprenyl phosphate (C17556, C55H91O4P)

[Pathways]
Teichoic acid biosynthesis (map00552)

[Orthologs]
polyisoprenyl-phosphate glycosyltransferase (gtrB, K20534): E. coli yfdH
lipoteichoic acid polyisoprenyl-phosphate galactosyltransferase (gtlA, K25618)
